MAPK14 (mitogen-activated protein kinase 14) (part 1 of 4)
Homo sapiens, CollecTRI2

Regulator class: candidate transcription cofactor
Content: signed links from curated resources and from text mining of abstracts (ExTRI2); counts in brackets are statements of an increase or a decrease

Activated targets (1010):
- ABCA3: ExTRI2; PMID 36115154
- ABCB1: ExTRI2 (6 up, 2 down); PMID 22882382, 23125179, 23018344, 21801152, 25043687, 32963175, 19091131, 23349819 and 1 more
- ABCB4 (ATP binding cassette subfamily B member 4): ExTRI2 (6 up, 0 down); PMID 24948812, 21445777, 18729196, 20523987
- ABCC3: ExTRI2; PMID 27507784
- ABCC4 (ATP binding cassette subfamily C member 4 (PEL blood group)): ExTRI2 (3 up, 0 down); PMID 31637886, 26792717
- ACACA: ExTRI2; PMID 23137031
- ACAN: ExTRI2 (8 up, 4 down); PMID 29319178, 36989262, 25299465, 15564911, 18302237, 26911458, 12081893, 30609248
- ACAT1: ExTRI2; PMID 19269342, 23564383
- ACER2: ExTRI2; PMID 25798247
- ACTA1: ExTRI2 (15 up, 1 down); PMID 33597925, 29116196, 33494094, 33072223, 18192325, 17579091, 26873752, 26782560 and 7 more
- ACTA2: ExTRI2 (6 up, 2 down); PMID 18669633, 31285260, 30082522, 23175675, 28694203, 24098582, 37878498
- ACTG2 (actin gamma 2, smooth muscle): ExTRI2 (3 up, 0 down); PMID 35690133, 12075473, 12490569
- ACTN4: ExTRI2; PMID 31399951
- ADAM10: ExTRI2 (2 up, 0 down); PMID 24520307, 24140643
- ADAM17: ExTRI2 (14 up, 0 down); PMID 34746310, 21865167, 31390228, 23389627, 20188673, 36733457, 29510400, 25077560 and 4 more
- ADAMTS1: ExTRI2 (2 up, 0 down); PMID 34348778, 20619343
- ADAMTS4: ExTRI2 (3 up, 1 down); PMID 21334453, 23438438, 24126638, 28956662
- ADAMTS5 (ADAM metallopeptidase with thrombospondin type 1 motif 5): ExTRI2; PMID 26974833
- ADCYAP1: ExTRI2 (3 up, 0 down); PMID 11453643, 12409227, 15046862
- ADH1A: ExTRI2 (2 up, 0 down); PMID 23047944
- ADM: ExTRI2 (3 up, 0 down); PMID 20921145, 16266462, 16027069
- ADRB1: ExTRI2; PMID 19719783
- ADRB2: ExTRI2; PMID 15030175
- ADRB3: ExTRI2 (2 up, 0 down); PMID 35625499
- AGER: ExTRI2 (2 up, 1 down); PMID 19846005, 26391982, 23333461
- AGT: ExTRI2 (22 up, 0 down); PMID 23058350, 23844114, 11108278, 26512830, 29506687, 18926830, 21131638, 36188744 and 3 more
- AGTR1: ExTRI2 (3 up, 0 down); PMID 24244341, 18768402, 35445013
- AICDA: ExTRI2 (5 up, 0 down); PMID 15668322, 21169521
- AIM2: ExTRI2; PMID 36401800
- AKR1B1: ExTRI2 (5 up, 0 down); PMID 15936242, 11440832, 17640564, 32044667
- AKT1: ExTRI2 (33 up, 11 down); PMID 36195198, 23354775, 15381256, 18395088, 19287091, 16928383, 23979601, 19074832 and 33 more
- AKT2: ExTRI2; PMID 15082758, 20056908
- ALDH1A1 (aldehyde dehydrogenase 1 family member A1): ExTRI2 (2 up, 0 down); PMID 31966823, 26423835
- ALDH1A2: ExTRI2; PMID 24788806
- ALDH2: ExTRI2 (2 up, 0 down); PMID 33253299, 26423835
- ALDH3A1: ExTRI2 (2 up, 0 down); PMID 28889122
- ALOX15: ExTRI2 (2 up, 0 down); PMID 12748293, 35447293
- ALOX15B: ExTRI2 (2 up, 0 down); PMID 21300015, 35344833
- ALOX5: ExTRI2 (14 up, 0 down); PMID 20554538, 19908283, 26035589, 18951527, 19135147, 33664584, 20139896, 22953970 and 5 more
- ALPP: ExTRI2 (12 up, 1 down); PMID 19409035, 17113042, 31031140, 27395474, 30012495, 29503016, 27959394, 24598239 and 3 more
- ANG: ExTRI2; PMID 35955934
- ANGPT1: ExTRI2 (2 up, 1 down); PMID 15126358, 15694363, 21550286
- ANGPT2: ExTRI2 (5 up, 0 down); PMID 27241812, 22886009, 35260712, 35978364, 17287278
- ANGPTL2: ExTRI2; PMID 31214838
- ANGPTL4 (angiopoietin like 4): ExTRI2; PMID 37002580
- ANK1: ExTRI2; PMID 24085277
- ANKRD22: ExTRI2; PMID 31903135
- ANXA1: ExTRI2 (2 up, 0 down); PMID 20061392, 18541673, 27012521
- ANXA5: ExTRI2; PMID 18434301
- APC: ExTRI2; PMID 22496417, 26381186
- APEX1: ExTRI2 (3 up, 0 down); PMID 24416428, 20133634
- APLNR: ExTRI2; PMID 24770651
- APOE: ExTRI2; PMID 22171672
- APPL1: ExTRI2; PMID 29406784
- AQP1 (aquaporin 1 (Colton blood group)): ExTRI2 (3 up, 4 down); PMID 31063681, 22415096, 24364558, 31700003, 27455237, 27229103, 22426160, 38217934
- AQP2: ExTRI2; PMID 20724536, 29212817
- AQP4: ExTRI2 (22 up, 4 down); PMID 35991296, 20819573, 32664509, 31063681, 22886825, 22381744, 25100404, 31109425 and 13 more
- AR: ExTRI2 (5 up, 0 down); PMID 33671134, 35589952, 28454723, 19151763, 33709547
- ARC: ExTRI2; PMID 32393578
- AREG: ExTRI2 (3 up, 1 down); PMID 20610537, 16543407, 27669890, 26365345
- ARG1: ExTRI2 (7 up, 1 down); PMID 30502342, 35835754, 36899931, 34520398, 30779332, 36871665, 29249556
- ARSA: ExTRI2 (2 up, 0 down); PMID 29772233
- ASAH2: ExTRI2 (2 up, 0 down); PMID 11457826
- ASIC1 (acid sensing ion channel subunit 1): ExTRI2; PMID 33184449
- ATF2: ExTRI2 (38 up, 5 down); PMID 33188182, 23077639, 23257354, 15749729, 37393009, 23591579, 15916964, 18187175 and 68 more
- ATF3: ExTRI2 (18 up, 3 down); PMID 25518930, 27043582, 26797111, 28765281, 17014422, 23898083, 16079289, 20332633 and 8 more
- ATF4: ExTRI2 (3 up, 1 down); PMID 28585197, 30957188, 32901870, 19998334, 29057206
- ATF6: ExTRI2 (5 up, 0 down); PMID 12076252, 29207179, 18650380, 21131360, 37239128, 36149636
- ATG5: ExTRI2; PMID 20600546, 30242669, 23059785
- ATG7: ExTRI2; PMID 26581593, 19955483
- ATP6V0D2: ExTRI2; PMID 29626628
- AZU1: ExTRI2; PMID 20158696
- BACE1: ExTRI2 (2 up, 2 down); PMID 15659232, 34118085, 34282704
- BAK1: ExTRI2 (4 up, 0 down); PMID 31815003, 30389788, 18347148, 25967972
- BAX: ExTRI2 (60 up, 6 down); PMID 19801665, 19020042, 22383494, 18606492, 20567883, 29486184, 20600877, 31432386 and 59 more
- BBC3: ExTRI2 (5 up, 1 down); PMID 25544752, 20337986, 24375172, 19020042, 30883017, 19690173, 27718035
- BCAP31 (B cell receptor associated protein 31): ExTRI2; PMID 17675254
- BCL2L1: ExTRI2 (8 up, 4 down); PMID 25016096, 16617327, 32917979, 27220839, 23771849, 21858326, 11751939, 28076833 and 3 more
- BCL2L11: ExTRI2 (21 up, 2 down); PMID 26084280, 15634885, 24830786, 30158520, 18465250, 25032866, 22802411, 27685445 and 8 more
- BCL2L2: ExTRI2; PMID 12509443
- BCL6: ExTRI2 (3 up, 2 down); PMID 19268365, 23049957
- BCL6B: ExTRI2; PMID 33107118
- BDKRB1: ExTRI2 (2 up, 0 down); PMID 31309451
- BDNF: ExTRI2 (18 up, 2 down); PMID 28668500, 36593314, 22715356, 32570881, 32393578, 11885780, 21335064, 19524026 and 13 more
- BEX4: ExTRI2; PMID 28295929
- BGLAP: ExTRI2 (11 up, 2 down); PMID 14597420, 11854297, 20564243, 22397994, 28742995, 27959394, 11792570, 11344048 and 6 more
- BGN: ExTRI2 (5 up, 0 down); PMID 20213272, 12538652, 15546867, 16051607
- BHLHE41: ExTRI2; PMID 19584293
- BID: ExTRI2 (4 up, 0 down); PMID 19524035, 18347148, 17673311, 14993216
- BIRC2: ExTRI2 (3 up, 0 down); PMID 17074018, 14729457, 17133355
- BIRC3: ExTRI2 (2 up, 0 down); PMID 17133355, 11359809
- BMF: ExTRI2; PMID 16909112
- BMP2: ExTRI2 (21 up, 1 down); PMID 23518236, 22441665, 17980360, 28382965, 26455827, 20217480, 20412016, 20432444 and 8 more
- BMP4: ExTRI2 (6 up, 0 down); PMID 22441665, 25323043, 21898398, 36723905
- BNIP3 (BCL2 interacting protein 3): ExTRI2 (3 up, 0 down); PMID 19147804, 25967972, 22223132
- BPI: ExTRI2; PMID 28861073
- BSG: ExTRI2 (4 up, 0 down); PMID 19576641, 26782265, 20674992
- BSND: ExTRI2; PMID 18614997
- BTRC: ExTRI2; PMID 23532963
- BUB1B: ExTRI2 (2 up, 0 down); PMID 20948319, 26423835
- C1QBP: ExTRI2; PMID 26279444
- C3: ExTRI2; PMID 30246940
- CA2: ExTRI2; PMID 12509443
- CACNA1C (calcium voltage-gated channel subunit alpha1 C): ExTRI2 (3 up, 0 down); PMID 35460836
- CACNB3: ExTRI2; PMID 24260309
- CALCA: ExTRI2 (4 up, 0 down); PMID 21933441, 32853530, 20010392, 22528462
- CALR: ExTRI2; PMID 16817155
- CAMP (cathelicidin antimicrobial peptide): ExTRI2 (4 up, 0 down); PMID 21742013, 15864780, 18579695, 21035435, 19439978
- CAPN2: ExTRI2; PMID 19598167
- CASP1: ExTRI2 (2 up, 0 down); PMID 26884953, 33717117, 29737062
- CASP12: ExTRI2; PMID 23108759
- CASP14: ExTRI2 (3 up, 0 down); PMID 17620095, 29709911
- CASP3: ExTRI2 (39 up, 11 down); PMID 19861252, 28472735, 25447540, 21428210, 30035800, 17373651, 35392264, 12646210 and 45 more
- CASP8: ExTRI2 (8 up, 1 down); PMID 31432386, 19555659, 19717815, 21050556, 11598198, 17585337, 17673311, 17308066 and 1 more
- CASP9: ExTRI2 (3 up, 0 down); PMID 28272166, 28017962, 24758086, 22739161
- CASR: ExTRI2 (3 up, 0 down); PMID 31771286, 34237364
- CAT: ExTRI2 (11 up, 3 down); PMID 16055121, 19298852, 28782507, 22139847, 29567616, 14699442, 36844840, 27840391 and 3 more
- CAV1: ExTRI2 (10 up, 1 down); PMID 21506116, 17108117, 23058350, 27125453, 19015640, 15969750, 18507034, 18439424
- CAV3: ExTRI2 (4 up, 0 down); PMID 12130568, 10514527, 23058350, 17418092
- CBLB: ExTRI2; PMID 32510085
- CCL11: ExTRI2 (9 up, 0 down); PMID 23839108, 12882449, 16755001, 16308545, 11956062, 14670803, 12067303, 11520738 and 1 more
- CCL15: ExTRI2; PMID 19883904
- CCL17: ExTRI2 (7 up, 1 down); PMID 32231089, 26051830, 14747532, 26924089, 21324712, 25834353, 16117790, 37239060 and 1 more
- CCL2 (C-C motif chemokine ligand 2): ExTRI2 (111 up, 9 down); PMID 23364805, 11359653, 11434692, 9920834, 19152916, 16834927, 11121811, 31213772 and 89 more
- CCL20: ExTRI2 (17 up, 0 down); PMID 24853487, 19710093, 18052967, 19479364, 19910679, 28602508, 32418112, 24627531 and 8 more
- CCL22: ExTRI2 (10 up, 2 down); PMID 21085923, 25117529, 27775051, 26051830, 32231089, 25834353, 17617806, 14747532 and 4 more
- CCL26: ExTRI2; PMID 16045735
- CCL27: ExTRI2 (3 up, 0 down); PMID 16433680, 24710735, 21993219
- CCL3: ExTRI2 (5 up, 3 down); PMID 23558031, 25502009, 12032188, 23431040, 26782821, 18492658, 18292514, 23964117
- CCL4: ExTRI2 (9 up, 3 down); PMID 27737814, 18789903, 30874621, 36881904, 23558031, 25502009, 23431040, 22262799 and 2 more
- CCL5: ExTRI2 (30 up, 2 down); PMID 34215748, 36881904, 10604552, 10706714, 24658403, 26284919, 10712344, 23935096 and 22 more
- CCL7: ExTRI2 (7 up, 0 down); PMID 24446436, 23364805, 18603409, 19577550, 25143444
- CCL8: ExTRI2; PMID 23418602
- CCN2: ExTRI2 (34 up, 2 down); PMID 27773718, 21354263, 17960111, 30587607, 27279555, 31198002, 34715142, 17786299 and 19 more
- CCND1: ExTRI2, SIGNOR (31 up, 24 down); PMID 8702807, 26157550, 17483331, 29382922, 25908095, 21219862, 33652909, 16170570 and 44 more
- CCND2 (cyclin D2): ExTRI2 (2 up, 1 down); PMID 17486076, 11082292, 17493324
- CCND3: ExTRI2; PMID 18256287, 25721671
- CCNE1: ExTRI2 (3 up, 0 down); PMID 28618963, 27660267
- CCNH: ExTRI2; PMID 21083984
- CCNL1: ExTRI2; PMID 21083984
- CCR2: ExTRI2 (9 up, 0 down); PMID 33967693, 34494990, 36475068, 23364805, 28409543, 25443158, 26616292, 28670376 and 1 more
- CCR6: ExTRI2; PMID 25201147
- CCR7: ExTRI2 (2 up, 0 down); PMID 21974804, 35280672
- CD14 (CD14 molecule): ExTRI2 (2 up, 0 down); PMID 23234315
- CD163: ExTRI2 (2 up, 0 down); PMID 22807450, 33447967
- CD274: ExTRI2 (25 up, 2 down); PMID 33549126, 25807464, 38006530, 30356906, 36963391, 25889536, 19703193, 35197539 and 9 more
- CD38: ExTRI2 (2 up, 0 down); PMID 17322278, 20393136
- CD40: ExTRI2 (8 up, 1 down); PMID 23966632, 21538324, 15896946, 23244216, 37325657, 22664145
- CD40LG: ExTRI2 (2 up, 0 down); PMID 23434822, 17459878
- CD44: ExTRI2 (5 up, 1 down); PMID 12421945, 18793421, 29200841, 12867430, 22357202, 36741255
- CD53: ExTRI2 (2 up, 0 down); PMID 22847234
- CD55: ExTRI2 (2 up, 0 down); PMID 31454521, 18579524, 11023512
- CD59: ExTRI2 (2 up, 0 down); PMID 31454521, 21215189
- CD69: ExTRI2 (3 up, 0 down); PMID 23696902, 15629076, 25589517, 27756053
- CD80: ExTRI2 (3 up, 0 down); PMID 28235615, 31072360, 26927543, 24157331
- CD86: ExTRI2 (5 up, 0 down); PMID 22110382, 28235615, 28460187, 15467214, 26927543, 24157331, 15644117, 12603851
- CDC27: ExTRI2; PMID 20054826
- CDC42: ExTRI2 (2 up, 0 down); PMID 10525544, 14724572, 15331440
- CDH1: ExTRI2 (11 up, 9 down); PMID 30654085, 21098640, 16751104, 32200877, 31199046, 31661126, 27531877, 19559694 and 11 more
- CDH11 (cadherin 11): ExTRI2; PMID 28867673
- CDH2: ExTRI2 (5 up, 2 down); PMID 34294368, 28445989, 32419149, 18252806, 11180398, 34093853, 23403951, 30562740
- CDK2: ExTRI2 (3 up, 2 down); PMID 11807808, 27660267, 15611649, 28810532, 31958895
- CDK4: ExTRI2 (6 up, 3 down); PMID 17308107, 30292139, 31103477, 16525033, 28810532, 31958895, 30901279, 23381601
- CDKN1A: ExTRI2 (84 up, 16 down); PMID 11807808, 24533688, 24788582, 16344056, 23759594, 17307334, 16651444, 21488081 and 77 more
- CDKN1B: ExTRI2 (14 up, 3 down); PMID 19364817, 24479887, 17989362, 10086358, 18212528, 24533688, 22511272, 16027723 and 8 more
- CDKN1C: ExTRI2; PMID 17196232
- CDKN2A: ExTRI2 (15 up, 0 down); PMID 17219434, 19124561, 19251701, 32549582, 21187925, 30363984, 18444787, 18504326 and 10 more
- CDKN2B: ExTRI2 (2 up, 0 down); PMID 22064321, 25273595
- CDKN3: ExTRI2 (2 up, 0 down); PMID 20205250, 29380233
- CEACAM8: ExTRI2; PMID 14636828
- CEBPA: ExTRI2 (6 up, 1 down); PMID 20127863, 20739663, 23437297, 19544470, 12637525, 23499548, 26117038
- CEBPB: ExTRI2 (10 up, 2 down); PMID 26002466, 12505790, 9822687, 16443758, 27897407, 25804385, 22369775, 18444174 and 7 more
- CEBPD: ExTRI2 (9 up, 0 down); PMID 15694370, 17965828, 15901830, 26449462, 20971808, 11668179, 26358750, 23993701
- CELA2A: ExTRI2; PMID 10874044
- CELF1: ExTRI2 (2 up, 0 down); PMID 33845055, 27853137
- CEMP1: ExTRI2; PMID 25808697
- CEP55: ExTRI2; PMID 36374443
- CFB (complement factor B): ExTRI2 (3 up, 0 down); PMID 33034385, 26889043, 22526919
- CFL1: ExTRI2; PMID 33984430
- CFLAR (CASP8 and FADD like apoptosis regulator): ExTRI2 (3 up, 1 down); PMID 21508362, 17308066, 23371318, 22923157
- CHD6: ExTRI2; PMID 32265337
- CHEK1: ExTRI2; PMID 37454120
- CHIT1: ExTRI2; PMID 19415692
- CHP1: ExTRI2; PMID 19850013
- CHST11: ExTRI2; PMID 10100301
- CHST15: ExTRI2; PMID 10100301
- CIDEA: ExTRI2 (4 up, 0 down); PMID 31168510, 33811139, 34864064
- CIDEC: ExTRI2; PMID 31168510
- CITED1: ExTRI2; PMID 34864064
- CLCA2: ExTRI2; PMID 29743348
- CLCN3: ExTRI2; PMID 17075426
- CLCNKA: ExTRI2; PMID 18614997
- CLDN14 (claudin 14): ExTRI2 (2 up, 0 down); PMID 34694654
- CLDN4: ExTRI2 (2 up, 0 down); PMID 26527063
- CLDN7 (claudin 7): ExTRI2; PMID 30284609
- CLEC3B: ExTRI2; PMID 36129988
- CMPK1: ExTRI2; PMID 21829520
- CNR1: ExTRI2; PMID 27920472
- COL10A1: ExTRI2 (2 up, 0 down); PMID 25091567
- COL18A1: ExTRI2; PMID 24788652
- COL1A1: ExTRI2, SIGNOR (6 up, 3 down); PMID 22298955, 23159876, 32271873, 16492136, 27441370, 33988041, 28408888, 36438566
- COL1A2: ExTRI2 (5 up, 1 down); PMID 11918720, 16098034, 11904165, 24273653, 33988041
- COL3A1: ExTRI2; PMID 32271873
- COLQ: ExTRI2; PMID 24062531
- CORO1B: ExTRI2; PMID 27592029
- CR1: ExTRI2 (2 up, 0 down); PMID 21215189
- CREB1: ExTRI2 (27 up, 1 down); PMID 23257354, 35418961, 8887554, 31034872, 12878189, 12372774, 37000865, 16125054 and 28 more
- CREM: ExTRI2; PMID 28009352
- CRH: ExTRI2 (2 up, 0 down); PMID 27816005, 28189027
- CRP (C-reactive protein): ExTRI2 (5 up, 0 down); PMID 16251237, 25812588, 17388968, 20689074, 29155150
- CRYAB: ExTRI2 (5 up, 0 down); PMID 10816593, 24464634, 32520607, 34000384, 30664924, 12074573
- CRYZ: ExTRI2; PMID 12383707
- CSF1: ExTRI2; PMID 31294467, 25007875
- CSF1R: ExTRI2 (4 up, 1 down); PMID 37627005, 22258892, 28946669
- CSF2: ExTRI2 (16 up, 2 down); PMID 15147894, 34699634, 10606930, 32627119, 29637628, 29765986, 18093851, 26263242 and 11 more
- CSF3: ExTRI2 (4 up, 1 down); PMID 26772539, 26284919, 34561791, 18093851, 24191166, 36625590
- CSN2: ExTRI2; PMID 22426621
- CTH: ExTRI2 (4 up, 0 down); PMID 20060865, 23877364, 26631093
- CTNNB1 (catenin beta 1): ExTRI2 (8 up, 8 down); PMID 14647429, 17717053, 27125453, 34726807, 33302041, 31663659, 38041178, 29027433 and 10 more
- CTSK (cathepsin K): ExTRI2 (3 up, 1 down); PMID 16831915, 19122179, 23008743, 29786751, 29620250, 23434822, 26059856
- CUX1: ExTRI2; PMID 21471005
- CX3CL1: ExTRI2 (10 up, 0 down); PMID 14514721, 24362517, 20798528, 19351602, 19214751, 15321787, 35513247, 27549131 and 1 more
- CX3CR1: ExTRI2; PMID 29356931
- CXADR (CXADR cell adhesion molecule): ExTRI2; PMID 28123495, 28587412
- CXCL1: ExTRI2 (7 up, 0 down); PMID 11966773, 20195728, 27754355, 18065201, 14742690, 36949482, 28423359, 32658599 and 1 more
- CXCL10: ExTRI2 (33 up, 6 down); PMID 25073092, 22895606, 11799150, 19479051, 21324712, 30001342, 23964117, 24696007 and 26 more
- CXCL12: ExTRI2 (5 up, 1 down); PMID 23042611, 24929539, 26002466, 24430801, 25804939, 19713744
- CXCL14: ExTRI2 (3 up, 0 down); PMID 20478268
- CXCL16 (C-X-C motif chemokine ligand 16): ExTRI2 (4 up, 0 down); PMID 16410312, 29800106, 26707275, 31199046
- CXCL17: ExTRI2; PMID 33932472
- CXCL2: ExTRI2 (6 up, 0 down); PMID 11966773, 27754355, 27188729, 27545880, 20477948, 30914267, 35112724
- CXCL3: ExTRI2 (18 up, 1 down); PMID 24634797, 33967693, 21507677, 14624457, 11948246, 25502009, 16625148, 18985311 and 11 more
- CXCL5 (C-X-C motif chemokine ligand 5): ExTRI2; PMID 37520371, 21029417
- CXCL6: ExTRI2 (2 up, 0 down); PMID 15778492
- CXCL8: ExTRI2 (290 up, 18 down); PMID 10445612, 25791477, 9927384, 27664169, 16164755, 12153684, 11966773, 10773004 and 253 more
- CXCL9: ExTRI2 (4 up, 1 down); PMID 22586042, 21167783, 22676364
- CXCR1: ExTRI2; PMID 26362992
- CXCR2: ExTRI2 (7 up, 2 down); PMID 14997032, 11827704, 33967693, 37269155, 27721403, 10950785, 23869868, 37598772 and 1 more
- CXCR3: ExTRI2 (2 up, 0 down); PMID 15249208
- CXCR4: ExTRI2 (2 up, 1 down); PMID 33003308, 29568908, 37964831, 22682478
- CYBA: ExTRI2 (4 up, 0 down); PMID 35051861, 15683718, 24486509, 22728269
- CYBB: ExTRI2 (9 up, 4 down); PMID 23978445, 23386616, 24824222, 33440266, 35051861, 26116564, 31176685, 35869262 and 2 more
- CYCS: ExTRI2 (2 up, 0 down); PMID 24374476, 29535541, 24802256
- CYGB: ExTRI2; PMID 25781201
- CYP17A1: ExTRI2 (2 up, 0 down); PMID 23836902, 30682387
- CYP19A1: ExTRI2 (7 up, 0 down); PMID 26059638, 17875734, 21393445, 20096755
- CYP1A1: ExTRI2 (5 up, 3 down); PMID 34171359, 21732638, 14594946, 21162728, 15698582
- CYP24A1: ExTRI2 (2 up, 0 down); PMID 18162528, 19015318
- CYP27B1: ExTRI2; PMID 20560977
- CYP2B7P: ExTRI2; PMID 27074912
- DAZAP2: ExTRI2 (2 up, 0 down); PMID 31034872
- DBN1: ExTRI2 (2 up, 0 down); PMID 22152295, 28865032
- DCN: ExTRI2; PMID 22414830
- DCSTAMP: ExTRI2 (5 up, 0 down); PMID 30637345, 23434822, 22388090, 33182361
- DCT: ExTRI2 (2 up, 0 down); PMID 19389701, 11310793, 35211932
- DCTN6: ExTRI2 (10 up, 1 down); PMID 18212528, 19364817, 24533688, 27685445, 30883017, 29399695, 17493324, 22262799 and 4 more
- DDIT3: ExTRI2 (18 up, 4 down); PMID 23077639, 15130668, 24576409, 24874742, 20971808, 23108759, 24930757, 12907753 and 17 more
- DDR2 (discoidin domain receptor tyrosine kinase 2): ExTRI2 (7 up, 0 down); PMID 16087782, 18664364, 26772530, 20564243
- DEFB1: ExTRI2; PMID 24206194
- DEFB103B: ExTRI2 (9 up, 0 down); PMID 20970965, 36985716, 26733497, 16954397, 23472173, 37525428, 15864780
- DEFB131A: GOA; PMID 26649771
- DEFB4A (defensin beta 4A): ExTRI2 (35 up, 1 down); PMID 23625220, 21267696, 36985716, 16242370, 14688115, 24700312, 11751976, 17545490 and 18 more
- DEFB4B: ExTRI2 (2 up, 0 down); PMID 16433908
- DGAT2 (diacylglycerol O-acyltransferase 2): ExTRI2 (2 up, 0 down); PMID 25244504
- DHCR24: ExTRI2; PMID 20406300
- DIO3: ExTRI2 (2 up, 0 down); PMID 26825960, 22823995
- DKK1: ExTRI2 (7 up, 3 down); PMID 26407843, 23066034, 31080114, 22415826, 17635998, 26674341, 26601950, 32014499 and 2 more
- DLGAP5: ExTRI2; PMID 20541537
- DLK1: ExTRI2; PMID 12185362
- DLX3: ExTRI2 (6 up, 0 down); PMID 24647893
- DLX5: ExTRI2 (2 up, 0 down); PMID 18056716, 37573809, 29057206
- DMP1: ExTRI2; PMID 20507284
- DNAJC3: ExTRI2 (2 up, 0 down); PMID 22064321
- DNM1L: ExTRI2 (3 up, 0 down); PMID 33971320, 31881179, 26116440
- DNMT3A: ExTRI2; PMID 34794910, 25548290
- DPP4: ExTRI2; PMID 20299602
- DSPP: ExTRI2 (2 up, 0 down); PMID 19407154, 18634931
- DUOX2: ExTRI2; PMID 21321110, 25160818
- DUSP1: ExTRI2 (36 up, 13 down); PMID 16978838, 33676343, 22573375, 37776398, 29797567, 20547488, 16807678, 12391149 and 34 more
- DUSP2: ExTRI2 (2 up, 0 down); PMID 31293510
- DUSP6: ExTRI2 (5 up, 1 down); PMID 30816666, 25217591, 18314537, 22573375, 34676875, 36335128
- DUSP8: ExTRI2 (2 up, 0 down); PMID 25418215, 26407593
- DUX4: ExTRI2 (7 up, 0 down); PMID 31189728, 32576599, 36196640
- DYNC1H1: ExTRI2; PMID 24486509
- E2F1: ExTRI2 (2 up, 0 down); PMID 22802261, 18794805
- EDA: ExTRI2; PMID 29729706
- EDIL3: ExTRI2; PMID 32603314
- EDN1 (endothelin 1): ExTRI2 (8 up, 0 down); PMID 31476318, 20138622, 35950100, 11373337, 20360613, 36529557, 17023264, 19806261
- EDNRB: ExTRI2 (5 up, 0 down); PMID 28977677, 11457849, 25772258, 26030901
- EEF1A2: ExTRI2; PMID 11104760
- EFNA1: ExTRI2; PMID 11278471
- EFNB1: ExTRI2; PMID 22723427
- EGF (epidermal growth factor): ExTRI2 (2 up, 0 down); PMID 35710779, 10753873
- EGFR: ExTRI2 (16 up, 8 down); PMID 19138820, 23440919, 12115730, 16785992, 28160858, 17327237, 35949615, 17468755 and 16 more
- EGR1 (early growth response 1): ExTRI2 (26 up, 4 down); PMID 12618431, 22174042, 18485123, 22046279, 14636892, 9671412, 34348778, 25243776 and 20 more
- EGR3: ExTRI2; PMID 15629029
- EHMT2: ExTRI2; PMID 28209712
- EIF4E: ExTRI2; PMID 24874742, 16982703, 9155017, 11333890, 28074025
- ELAVL1: ExTRI2 (4 up, 0 down); PMID 31172341, 27521603, 26245959, 18395088
- ELF3 (E74 like ETS transcription factor 3): ExTRI2; PMID 29550824
- ELK1: ExTRI2 (9 up, 3 down); PMID 17881733, 12697810, 28068512, 34684708, 12391846, 27258653, 12220646, 25504435 and 7 more
- ELN: ExTRI2 (2 up, 0 down); PMID 11804868, 28010122
- ENG: ExTRI2 (3 up, 0 down); PMID 12947156
- ENO1: ExTRI2; PMID 37959729
- ENPP1: ExTRI2; PMID 30047979
- ENTPD1: ExTRI2; PMID 29426578
- EP300: ExTRI2; PMID 26001729
- EPHA2: ExTRI2 (2 up, 0 down); PMID 37059179
- EPPK1: ExTRI2; PMID 33827480
- EPS15: ExTRI2; PMID 24269888
- EPYC: ExTRI2; PMID 28059449
- ERCC1: ExTRI2 (5 up, 3 down); PMID 21165580, 22053010, 23228696, 28927101, 23125179, 23299493, 22415779
- EREG: ExTRI2 (4 up, 0 down); PMID 14581411, 22825349, 20610537
- ESR2: ExTRI2 (3 up, 1 down); PMID 15862947, 17524358, 11579095, 20974639
- ESRRB: ExTRI2; PMID 25071184
- ETS1: ExTRI2; PMID 26254334
- ETV1: ExTRI2; PMID 33967600, 11551945
- ETV2: ExTRI2; PMID 23185546
- ETV5: ExTRI2; PMID 33107118
- EZR: ExTRI2 (3 up, 0 down); PMID 15197272
- F12: ExTRI2; PMID 20142324
- F2RL1: ExTRI2 (4 up, 0 down); PMID 19852794, 17339845, 22414529
- F2RL3: ExTRI2 (2 up, 0 down); PMID 17339845
- F3: ExTRI2 (16 up, 0 down); PMID 34478715, 15466912, 18621373, 17075190, 15041276, 23640483, 11956113, 12603864 and 11 more
- FADD: ExTRI2; PMID 31432386
- FAS: ExTRI2 (13 up, 8 down); PMID 10871852, 31028842, 31432386, 16925113, 22505709, 21632719, 17304508, 15542843 and 5 more
- FASLG: ExTRI2 (24 up, 0 down); PMID 10464315, 12356751, 23352975, 10727463, 16827902, 27486885, 24365747, 15928037 and 17 more
- FBXO32: ExTRI2 (16 up, 0 down); PMID 21847090, 17131360, 18346979, 21691063, 20826541, 15746179, 23046544, 19955483 and 1 more
